MNXR188932: Trehalose transport in via proton symporter

Reaction: PMF [side 1] + alpha,alpha-trehalose [side 1] = PMF [side 2] + alpha,alpha-trehalose [side 2]
Mass and charge balanced. Transport between compartments.
Compounds:
- PMF (MNXM01; mnx:PMF), H, charge 1, SMILES [H+]
- alpha,alpha-trehalose (MNXM1364185; chebi:16551), C12H22O11, charge 0, SMILES OC[C@H]1O[C@H](O[C@H]2O[C@H](CO)[C@@H](O)[C@H](O)[C@H]2O)[C@H](O)[C@@H](O)[C@@H]1O

The same reaction in each source database:
- BiGG TREt2 (Trehalose transport in via proton symporter): H+ [cytosol] + Trehalose [cytosol] = H+ [extracellular] + Trehalose [extracellular]
- BiGG TREt2v (Trehalose vacuolar transport via proton symport): H+ [vacuole] + Trehalose [vacuole] = H+ [cytosol] + Trehalose [cytosol]
- ModelSEED rxn09655 (TRANS-RXNAVI-26524.ce.brachyexp.TREHALOSE_TREHALOSE; Transport of trehalose; trehalose transport in via proton symporter; trehalose transport via proton symport): H+ [outside] + TRHL [outside] = H+ [inside] + TRHL [inside]
- ModelSEED rxn09870 (trehalose vacuolar transport via proton symport; TREt2v; Transport of trehalose; trehalose transport in via proton symporter; trehalose transport via proton symport): H+ [inside] + TRHL [inside] = H+ [outside] + TRHL [outside]
